afrormosin conjugates interconversion

Organisms with evidence: Medicago sativa
Source: PlantCyc 17.0

Identifier: PWY-5926
Pathway class: Isoflavonoid Biosynthesis; Metabolite Interconversion
Expected taxonomic range: Embryophyta
References: PMID 18055588, 16667691, 17156801

Summary:
Afrormosin conjugates are one of the major constitutive secondary metabolites in cell suspension cultures of Medicago sativa (alfalfa) [PMID 16667691] and Medicago truncatula (barrel medic) [PMID 17156801]. Afrormosin has also been identified in other leguminous plants, such as Astragalus penduliflorus, where it appears to show antioxidative benefits Feeding experiments with [3H1] formonetin in Medicago truncatula suggest the production of labeled versions of all of the compounds shown in this diagram, but the exact position of the glucose attachment was not confirmed in these experiments.[PMID 18055588]. Similarly, there is evidence for the generation of these compounds based on L-[U^-14C]-phenylalanine labeling experiments in Medicago sativa [PMID 16667691]. Little is known about the exact nature of these biochemical transformations and neither the glucose donor, nor any other co-factors have been identified. It is also unclear whether the conjugated forms of these compounds can be released into the free form of afrormosin. However, there is evidence that the increase in afrormosin levels observed in Medicago truncatula following MeJA elicitation is achieved, in part, from a decrease in afrormosin glycoside levels, suggesting the presence of a glucoside cleavage reaction [PMID 18055588]. Although high levels of these compounds may be present in the absence of an external stimulus, their levels may also change to varying degrees in response to different signals. It should be noted that differences can be observed between the responses of the two Medicago species as well [PMID 16667691, 18055588].

Reactions in order:
1. afrormosin-7-O-glucoside + H2O => afrormosin + D-glucopyranose (RXN-9439)
   no enzyme is linked to this step in the database
   follows step 2
2. UDP-α-D-glucose + afrormosin => H+ + afrormosin-7-O-glucoside + UDP (EC 2.4.1; RXN-9437)
   no enzyme is linked to this step in the database
3. H+ + afrormosin-7-O-glucoside + malonate => afrormosin-7-O-glucoside-6''-O-malonate + H2O (RXN-9438)
   no enzyme is linked to this step in the database
